Isopentenyl diphosphate biosynthesis via DXP pathway in Roseobacter denitrificans (strain ATCC 33942 / OCh 114) (Erythrobacter sp. (strain OCh 114)) (Roseobacter denitrificans)

Class: Isoprenoid biosynthesis

Sub-pathway: isopentenyl diphosphate from 1-deoxy-D-xylulose 5-phosphate
Step 2 of 6: 2-C-methyl-D-erythritol 4-phosphate cytidylyltransferase, gene ispD (RD1_2766), UniProt Q165P6, EC 2.7.7.60
  2-C-methyl-D-erythritol 4-phosphate + CTP + H(+) = 4-CDP-2-C-methyl-D-erythritol + diphosphate [RHEA:13429]
  Evidence for the pathway: by sequence model
Step 3 of 6: 4-diphosphocytidyl-2-C-methyl-D-erythritol kinase, gene ispE (RD1_3402), UniProt Q163E9, EC 2.7.1.148
  4-CDP-2-C-methyl-D-erythritol + ATP = 4-CDP-2-C-methyl-D-erythritol 2-phosphate + ADP + H(+) [RHEA:18437]
  Function: Catalyzes the phosphorylation of the position 2 hydroxy group of 4-diphosphocytidyl-2C-methyl-D-erythritol.
  Evidence for the pathway: by sequence model
Step 4 of 6: 2-C-methyl-D-erythritol 2,4-cyclodiphosphate synthase, gene ispF (RD1_2767), UniProt Q165P5, EC 4.6.1.12
  4-CDP-2-C-methyl-D-erythritol 2-phosphate = 2-C-methyl-D-erythritol 2,4-cyclic diphosphate + CMP [RHEA:23864]
  Cofactors: a divalent metal cation
  Function: Involved in the biosynthesis of isopentenyl diphosphate (IPP) and dimethylallyl diphosphate (DMAPP), two major building blocks of isoprenoid compounds. Catalyzes the conversion of 4-diphosphocytidyl-2-C-methyl-D-erythritol 2-phosphate (CDP-ME2P) to 2-C-methyl-D-erythritol 2,4-cyclodiphosphate (ME-CPP) with a corresponding release of cytidine 5-monophosphate (CMP).
  Evidence for the pathway: by sequence model
Step 6 of 6: 4-hydroxy-3-methylbut-2-enyl diphosphate reductase, gene ispH (RD1_1355), UniProt Q16AJ6, EC 1.17.7.4
  isopentenyl diphosphate + 2 oxidized [2Fe-2S]-[ferredoxin] + H2O = (2E)-4-hydroxy-3-methylbut-2-enyl diphosphate + 2 reduced [2Fe-2S]-[ferredoxin] + 2 H(+) [RHEA:24488]
  dimethylallyl diphosphate + 2 oxidized [2Fe-2S]-[ferredoxin] + H2O = (2E)-4-hydroxy-3-methylbut-2-enyl diphosphate + 2 reduced [2Fe-2S]-[ferredoxin] + 2 H(+) [RHEA:24825]
  Cofactors: [4Fe-4S] cluster
  Evidence for the pathway: by sequence model
